BEN domain-containing protein 3
KEGG ortholog K27865
Symbol: BEND3

Functional classification
* KEGG Orthology (KO) > Brite Hierarchies > Protein families: genetic information processing > Transcription factors
* KEGG Orthology (KO) > Brite Hierarchies > Protein families: genetic information processing > Chromosome and associated proteins
* Transcription factors > Eukaryotic type > Other transcription factors > Others
* Chromosome and associated proteins > Eukaryotic type > Histone modification proteins > HDAC complexes > Other HDAC associated proteins

Genes in model organisms
* Homo sapiens (human): BEND3
* Mus musculus (house mouse): Bend3
* Rattus norvegicus (rat): Bend3
* Danio rerio (zebrafish): bend3

Cross-references
* GO: 0000182

References
* Sathyan KM et al. A BEN-domain-containing protein associates with heterochromatin and represses transcription. J Cell Sci 124:3149-63 (2011) doi:10.1242/jcs.086603
